Pathway figure: KEGG pathway analysis
Paper: The ultrafine powder of atractylodis macrocephalae rhizoma improves immune function in naturally aging rats by regulating the PI3K/Akt/NF-κB signaling pathway. Wang Yu, et al. Front Pharmacol. 2025;16(NA). PMC12006087, F4
Automatic matches of the figure's words to Homo sapiens gene names (unchecked): TH, ITK, BCL10, ICOS, CD28, GRB2, TNF, CDK4

Caption: KEGG pathway analysis. (A) Interaction network of pathways. (B) Target-pathway network. (C) Top 20 genes of pathway enrichment. (D) The T cell receptor signaling pathway of potential target genes of BZ in aging. Arrows indicate upstream and downstream relationships between genes. The red is a BZ target gene in the network
